Relations of Homo sapiens HPD in Comparative Toxicogenomics Database, through Pathway Commons
Pathway Commons computed the links between genes from records about chemicals. Many just mean that two genes share a chemical or a treatment in the cited papers.

HPD is affected by 17beta-estradiol [PMID 20106945, 32145629]; CGP 52608 [PMID 28238834]; N-nitrosodimethylamine [PMID 17547211]; O-methyleugenol [PMID 32234424]; Resveratrol [PMID 23557933]; S-(1,2-dichlorovinyl)-L-cysteine [PMID 35811015]; aflatoxin B1 [PMID 20106945]; all-trans-retinoic acid [PMID 15498508]; benzo[a]pyrene [PMID 19770486, 20106945, 20127859, 22316170, 27901495, 32234424]; benzo[e]pyrene [PMID 30157460]; bisphenol A [PMID 30903817]; butanal [PMID 26079696]; cadmium atom [PMID 35301059]; caffeine [PMID 35688186]; cisplatin [PMID 27594783]; cyclosporin A [PMID 20106945, 23830897, 25562108, 27989131]; lipopolysaccharide [PMID 35811015]; methapyrilene [PMID 30157460]; paracetamol [PMID 22230336, 29067470, 29246445]; perfluorooctanoic acid [PMID 26879310]; propanal [PMID 26079696]; silicon dioxide [PMID 25895662]; sodium arsenite [PMID 29301061, 32844245]; succimer [PMID 26378955]; tamibarotene [PMID 15498508].
HPD is affected by tris(2-butoxyethyl) phosphate [PMID 29024780]; valproic acid [PMID 29154799].
HPD is in a complex with RORA.